A biochemical reaction

[Equation]
1-PEtN-KDO2-lipid A + H2O <=> 1-PEtN-KDO-lipid A + 3-Deoxy-D-manno-octulosonate

[Compounds]
- H2O (C00001, H2O)
- 3-Deoxy-D-manno-octulosonate (C01187, C8H14O8)
- 1-PEtN-KDO2-lipid A (C21995, C130H243N3O39P2)
- 1-PEtN-KDO-lipid A (C21996, C122H231N3O32P2)

[Substrate-product pairs]
- 1-PEtN-KDO2-lipid A / 1-PEtN-KDO-lipid A (RC00077)
- 3-Deoxy-D-manno-octulosonate / 1-PEtN-KDO2-lipid A (RC03567)

[Pathways]
- Lipopolysaccharide biosynthesis (map00540)
- Metabolic pathways (map01100)

[Modules]
- KDO2-lipid A modification pathway (M00867)

Name of this reaction: KDO2-lipid-A-1-(2-aminoethyl phosphate) hydrolase
KEGG reaction R12219

[Enzymes]
- 3-deoxyoctulosonase (EC 3.2.1.144)

[Orthologs]
- 3-deoxy-D-manno-octulosonic acid-hydrolase (kdoH1, K23082)
- 3-deoxy-D-manno-octulosonic acid-hydrolase (kdoH2, K23083)
